Pathway figure: Involvement of the CCL5/CCR5 axis in cancer progression
Paper: The CCL5/CCR5 Axis in Cancer Progression. Donatella Aldinucci, et al. Cancers (Basel). 2020 Jul;12(7):1765. PMC7407580, F1
Automatic matches of the figure's words to Homo sapiens gene names (unchecked): TAM, MSC, CCL5, CCL8, CCL4, CCL3, MMP2, MMP9, CCR5, STAT3
Automatic matches of the figure's words to Mus musculus gene names (unchecked): Msc, Ccl5, Tme, Caf, Ccl8, Ccl4, Ccl3, Mmp2, Mmp9, Ccr5, Stat3

Caption: Involvement of the CCL5/CCR5 axis in cancer progression. (1) CCL5, secreted by tumor cells (autocrine) and by the TME (paracrine), increases tumor growth. (2) CCL5 induces collagen degradation by activating matrix metalloproteinases in macrophages and fibroblasts. (3) CCL5 increases tumor cell migration and invasion by integrin activation (adhesion) and actin polarization. (4) CCR5+ cancer cells show characteristics of cancer stem cells. (5) CCR5 expression associates with stronger repair responses to DNA damage induced by doxorubicin and γ-irradiation. (6) CCL5 secreted by tumor cells and by the TME decreases drug cytotoxic activity. (7) CCR5 engagement stimulates glucose uptake, glycolysis, pentose phosphate pathway, fatty acid synthesis, and glutamine metabolism. (8) CCL5 promotes endothelial cell migration and neovessel formation, and induces the secretion of VEGF by endothelial cells. (9) CCL5 secreted by tumor cells recruits normal cells to build the TME. (10) CCL5 induces the immunosuppressive polarization of monocytes and myeloid cells leading to M2-TAMs and MDSCs that induce exhaustion of effector T-cells. Protein kinase B, Akt; cancer-associated fibroblast, CAF; C-C chemokine ligand 5, CCL5; C-C chemokine receptor type 5, CCR5; cancer stem cell, CSC; extracellular matrix, ECM; extracellular signal-regulated kinase, ERK; janus kinase, JAK; mitogen-activated protein kinase, MAPK; matrix metalloproteinase, MMP; myeloid-derived suppressor cell, MDSC; mesenchymal stem cell, MSC; nuclear factor kappa-light-chain-enhancer of activated B cells, NF-kB; phosphoinositide-3-kinase, PI3K; signal transducer and activator of transcription protein, STAT3; tumor-associated macrophage, TAM; tumor microenvironment, TME; regulatory T cell, Treg; vascular endothelial growth factor, VEGF.
